Reaction: 2-Mercaptoethanol + 3-Mercaptopyruvate <-> Unknown + Pyruvate (SABIO-RK)
MetaNetX Reaction: MNXR133424

Rattus norvegicus: 3-mercaptopyruvate sulfurtransferase (EC 2.8.1.2), Tst (P24329). Source: Cytosolic mercaptopyruvate sulfurtransferase is evolutionarily related to mitochondrial rhodanese. Striking similarity in active site amino acid sequence and the increase in the mercaptopyruvate sulfurtransferase activity of rhodanese by site-directed mutagenesis (PMID 7608189).
  3-Mercaptopyruvate + 2-Mercaptoethanol => Unknown + Pyruvate; tissue liver; recombinant; pH 9.55, 25 °C; concentration(3-Mercaptopyruvate) 0 to 0.005 M, Km(3-Mercaptopyruvate) 0.0026 ± 0.0002 M, concentration(2-Mercaptoethanol) 0.025 M, kcat/Km(3-Mercaptopyruvate) 9833 ± 166.7 M^-1 s^-1, kcat 25 ± 1.667 s^-1
  2-Mercaptoethanol + 3-Mercaptopyruvate => Unknown + Pyruvate; tissue liver; concentration(3-Mercaptopyruvate) 0 to 0.005 M, kcat/Km(3-Mercaptopyruvate) 3.167e+04 ± 1667 M^-1 s^-1, Km(3-Mercaptopyruvate) 0.0028 ± 0.0001 M, concentration(Mercaptoethanol) 0.025 M, kcat 88.33 ± 1.667 s^-1
Rattus norvegicus: 3-mercaptopyruvate sulfurtransferase (EC 2.8.1.2), Mpst (P97532). Source: Cytosolic mercaptopyruvate sulfurtransferase is evolutionarily related to mitochondrial rhodanese. Striking similarity in active site amino acid sequence and the increase in the mercaptopyruvate sulfurtransferase activity of rhodanese by site-directed mutagenesis (PMID 7608189).
  3-Mercaptopyruvate + 2-Mercaptoethanol => Unknown + Pyruvate; tissue liver; pH 9.55, 25 °C; concentration(2-Mercaptoethanol) 0.025 M, kcat 3833 ± 166.7 s^-1, concentration(3-Mercaptopyruvate) 0 to 0.005 M, kcat/Km(3-Mercaptopyruvate) 3.167e+06 ± 1.667e+05 M^-1 s^-1, Km(3-Mercaptopyruvate) 0.0012 ± 0.0001 M
Rattus norvegicus: 3-mercaptopyruvate sulfurtransferase (EC 2.8.1.2), Mpst (P97532). Source: Role of amino acid residues in th active site of rat liver Mercaptopyruvate Sulfurtransferase- cDNA cloning, overexpression, and site-directed mutagenesis (PMID 8910318).
  3-Mercaptopyruvate + 2-Mercaptoethanol => Pyruvate + Unknown; tissue liver; recombinant; pH 9.55, 25 °C; concentration(2-Mercaptoethanol) 0.025 M, Km(3-Mercaptopyruvate) 0.0012 ± 0.0001 M, kcat 6667 ± 166.7 s^-1, concentration(3-Mercaptopyruvate) 0 to 0.005 M, kcat/Km(3-Mercaptopyruvate) 4e+06 ± 1.667e+05 M^-1 s^-1
  3-Mercaptopyruvate + 2-Mercaptoethanol => Unknown + Pyruvate; tissue liver; concentration(3-Mercaptopyruvate) 0 to 0.005 M, kcat 416.7 ± 16.67 s^-1, Km(3-Mercaptopyruvate) 0.0011 ± 0.0001 M, kcat/Km(3-Mercaptopyruvate) 4e+05 ± 1.667e+04 M^-1 s^-1, concentration(Mercaptoethanol) 0.025 M